# NrtR - Vibrionales

Organism: Vibrionales
Source: RegPrecise 3
Regulator type: Transcription factor
Regulation mode: repressor
Genomes: Vibrio vulnificus CMCP6 (3 genes); Vibrio parahaemolyticus RIMD 2210633 (3 genes); Vibrio cholerae O1 biovar eltor str. N16961 (2 genes); Vibrio harveyi ATCC BAA-1116 (3 genes)
Most common sites: TTAGTAACAAAAGTTGACAAA, TTTGTCAACTTTTGTTACTAA, TTTGTCAATTTTTGTTACTAA, TTAGTAACAAAAATTGACAAA, TTTGTCACAAAAGTTGACAAA, TTAGCAACAAAATGTTACTAA

Regulated gene orthologs, most conserved first:
- nrtR (Nudix-related transcriptional regulator NrtR): 4 of 4 genomes (VV1_2373, VPA0308, VCA0097, VIBHAR_06576)
- pncB (Nicotinate phosphoribosyltransferase (EC 2.4.2.11)): 4 of 4 genomes (VV1_2372, VPA0309, VCA0098, VIBHAR_06575)
- pncA (Nicotinamidase (EC 3.5.1.19)): 3 of 4 genomes (VV1_2374, VPA0307, VIBHAR_06577)

Biological process: NAD biosynthesis
Effector: Adenosine diphosphate ribose
Regulator family: NrtR
